Organism: Homo sapiens
Location: Cell membrane; Multi-pass membrane protein
General function: Involved in G-protein coupled receptor protein signaling pathway
Specific function: Dual specificity receptor for uracil nucleotides and cysteinyl leukotrienes (CysLTs). Signals through G(i) and inhibition of adenylyl cyclase. May mediate brain damage by nucleotides and CysLTs following ischemia
Domains: 7tm_1 (PF00001)

## Associated metabolites
Uracil; Cysteinyl

## Gene Ontology
Component: integral to membrane; intrinsic to membrane; membrane part; cell part
Function: purinergic nucleotide receptor activity, g-protein coupled; nucleotide receptor activity, g-protein coupled; g-protein coupled receptor activity; transmembrane receptor activity; receptor activity; signal transducer activity; molecular transducer activity
Process: signaling; signaling pathway; cell surface receptor linked signaling pathway; g-protein coupled receptor protein signaling pathway

## References
PMID 14702039, PMID 15489334, PMID 8558062, PMID 9523551, PMID 16990797

Protein: Uracil nucleotide/cysteinyl leukotriene receptor (gene GPR17, UniProt Q13304, HMDBP10776, locus 2q21); also called G-protein coupled receptor 17, P2Y-like receptor, R12, UDP/CysLT receptor